D-maltopentaose + O2 = D-maltopentaono-1,5-lactone + H2O2
Rhea reaction RHEA:59680

Left side:
- D-maltopentaose [α-D-Glcp-(1→4)-α-D-Glcp-(1→4)-α-D-Glcp-(1→4)-α-D-Glcp-(1→4)-D-Glcp]: CHEBI:143181; formula C30H52O26, charge 0; SMILES OC[C@H]1O[C@H](O[C@H]2[C@H](O)[C@@H](O)[C@@H](O[C@H]3[C@H](O)[C@@H](O)[C@@H](O[C@H]4[C@H](O)[C@@H](O)[C@@H](O[C@H]5[C@H](O)[C@@H](O)C(O)O[C@@H]5CO)O[C@@H]4CO)O[C@@H]3CO)O[C@@H]2CO)[C@H](O)[C@@H](O)[C@@H]1O
- O2 [dioxygen]: CHEBI:15379; formula O2, charge 0; SMILES O=O
Right side:
- D-maltopentaono-1,5-lactone: CHEBI:143186; formula C30H50O26, charge 0; SMILES O=C1O[C@H](CO)[C@@H](O[C@H]2O[C@H](CO)[C@@H](O[C@H]3O[C@H](CO)[C@@H](O[C@H]4O[C@H](CO)[C@@H](O[C@H]5O[C@H](CO)[C@@H](O)[C@H](O)[C@H]5O)[C@H](O)[C@H]4O)[C@H](O)[C@H]3O)[C@H](O)[C@H]2O)[C@H](O)[C@H]1O
- H2O2 [hydrogen peroxide]: CHEBI:16240; formula H2O2, charge 0; SMILES OO
Reaction SMILES (left to right): OC[C@H]1O[C@H](O[C@H]2[C@H](O)[C@@H](O)[C@@H](O[C@H]3[C@H](O)[C@@H](O)[C@@H](O[C@H]4[C@H](O)[C@@H](O)[C@@H](O[C@H]5[C@H](O)[C@@H](O)C(O)O[C@@H]5CO)O[C@@H]4CO)O[C@@H]3CO)O[C@@H]2CO)[C@H](O)[C@@H](O)[C@@H]1O.O=O>>O=C1O[C@H](CO)[C@@H](O[C@H]2O[C@H](CO)[C@@H](O[C@H]3O[C@H](CO)[C@@H](O[C@H]4O[C@H](CO)[C@@H](O[C@H]5O[C@H](CO)[C@@H](O)[C@H](O)[C@H]5O)[C@H](O)[C@H]4O)[C@H](O)[C@H]3O)[C@H](O)[C@H]2O)[C@H](O)[C@H]1O.[H]OO[H]
Status: approved, chemically balanced.

Literature: PMID:16332885
